Crocin biosynthesis pathway in G
Tandem gene duplications drive divergent evolution of caffeine and crocin biosynthetic pathways in plants. Zhichao Xu, et al. BMC Biol. 2020;18:63. PMC7302004, F4

The crocin biosynthesis pathway in G. jasminoides
